HSD17B12 (Very-long-chain 3-oxoacyl-CoA reductase, Q53GQ0), Homo sapiens

Lipid metabolism enzyme curated in SwissLipids (SLP:000000433). Curated reactions: 4.

- H+ + NADPH + 3-oxooctadecanoyl-CoA => (3R)-hydroxyoctadecanoyl-CoA + NADP+ [RHEA:39152]
- H+ + NADPH + 3-oxo-(7Z,10Z,13Z,16Z)-docosatetraenoyl-CoA => (3R)-hydroxy-(7Z,10Z,13Z,16Z)-docosatetraenoyl-CoA + NADP+ [RHEA:39324]
- 3-oxo-(7Z,10Z,13Z,16Z,19Z)-docosapentaenoyl-CoA + NADPH + H+ => NADP+ + (3R)-hydroxy-(7Z,10Z,13Z,16Z,19Z)-docosapentaenoyl-CoA [RHEA:39460]
- NADPH + 3-oxo-(8Z,11Z,14Z)-eicosatrienoyl-CoA + H+ => NADP+ + (3R)-hydroxy-(8Z,11Z,14Z)-eicosatrienoyl-CoA [RHEA:39312]